caspase 8
KEGG ortholog K04398
Symbol: CASP8
EC: 3.4.22.61

Pathways
- Platinum drug resistance (map01524)
- p53 signaling pathway (map04115)
- Apoptosis (map04210)
- Apoptosis - fly (map04214)
- Apoptosis - multiple species (map04215)
- Necroptosis (map04217)
- Toll-like receptor signaling pathway (map04620)
- NOD-like receptor signaling pathway (map04621)
- RIG-I-like receptor signaling pathway (map04622)
- Cytosolic DNA-sensing pathway (map04623)
- Toll and Imd signaling pathway (map04624)
- C-type lectin receptor signaling pathway (map04625)
- IL-17 signaling pathway (map04657)
- TNF signaling pathway (map04668)
- Non-alcoholic fatty liver disease (map04932)
- Alcoholic liver disease (map04936)
- Alzheimer disease (map05010)
- Huntington disease (map05016)
- Pathways of neurodegeneration - multiple diseases (map05022)
- Pathogenic Escherichia coli infection (map05130)
- Salmonella infection (map05132)
- Legionellosis (map05134)
- Chagas disease (map05142)
- Toxoplasmosis (map05145)
- Tuberculosis (map05152)
- Hepatitis C (map05160)
- Hepatitis B (map05161)
- Measles (map05162)
- Human cytomegalovirus infection (map05163)
- Influenza A (map05164)
- Human papillomavirus infection (map05165)
- Kaposi sarcoma-associated herpesvirus infection (map05167)
- Herpes simplex virus 1 infection (map05168)
- Epstein-Barr virus infection (map05169)
- Human immunodeficiency virus 1 infection (map05170)
- Pathways in cancer (map05200)
- Viral carcinogenesis (map05203)
- Viral myocarditis (map05416)
- Lipid and atherosclerosis (map05417)

Diseases
- Hepatocellular carcinoma (H00048)
- Autoimmune lymphoproliferative syndromes (H00108)

Functional classification
- KEGG Orthology (KO) > Brite Hierarchies > Protein families: metabolism > Peptidases and inhibitors
- Enzymes > 3. Hydrolases > 3.4  Acting on peptide bonds (peptidases) > 3.4.22  Cysteine endopeptidases > 3.4.22.61  caspase-8
- Peptidases and inhibitors > Cysteine peptidases > Family C14: caspase family

Genes in model organisms
- Homo sapiens (human): CASP8
- Mus musculus (house mouse): Casp8
- Drosophila melanogaster (fruit fly): Dredd
- Rattus norvegicus (rat): Casp8
- Danio rerio (zebrafish): casp8l1, casp20, casp10, casp22, casp8

Cross-references
- GO: 0097199

References
- Grenet J et al. Structure and chromosome localization of the human CASP8 gene. Gene 226:225-32 (1999) PMID:9931493
